LexA regulon
Silicibacter TM1040, RegPrecise 3

Biological process: SOS response
Effector: DNA damage
Regulator family: LexA
Regulator locus tag: TM1040_1135
Regulog: LexA - Rhodobacterales
Regulator type: Transcription factor
Regulation mode: repressor
Size: 9 genes in 7 operons
Method: comparative genomics reconstruction; positions are relative to the first gene's start codon

Regulated operons:
Operon uvrD
  Site: GAACGGAGCGTGAAC at -57 (score 0.7)
  uvrD (TM1040_2024): ATP-dependent DNA helicase II
Operon lexA
  Sites: GTTCCCCTTATGACC at -83 (score 4.6); ACACAAAACGGGAAC at -58 (score -0.5)
  lexA (TM1040_1135): SOS-response repressor and protease LexA (EC 3.4.21.88)
Operon ruvC-ruvA-ruvB
  Site: GTTCGCGTTTTGTGC at 4 (score 5.4)
  ruvC (TM1040_2373): Crossover junction endodeoxyribonuclease RuvC (EC 3.1.22.4)
  ruvA (TM1040_2372): Holliday junction DNA helicase RuvA
  ruvB (TM1040_2371): Holliday junction DNA helicase RuvB
Operon uvrA
  Site: GTTCCCCCTCTGTTC at -77 (score 4.9)
  uvrA (TM1040_1098): Excinuclease ABC subunit A
Operon PF04055
  Site: GTTCTTTATTTGTTC at -39 (score 5.2)
  PF04055 (TM1040_1469): Radical SAM domain protein
Operon recA
  Sites: GTTCTTGTTTTGACC at -94 (score 4.8); GAACAAGAGGAGAAC at -72 (score 0.5)
  recA (TM1040_1230): Recombinase A
Operon PF06319
  Site: GTTCACTAATTGTTC at -170 (score 4.7)
  PF06319 (TM1040_2122): Transcription elongation factor
